Curated chemical-gene interactions, Comparative Toxicogenomics Database
Organism: Mus musculus

Interactions in context:
- ABCB1A protein affects the export of the compound (PMID 12536246)
- ABCB1B protein affects the export of the compound (PMID 12536246)
- ABCB4 protein affects the export of the compound (PMID 12536246)

Compound: Technetium Tc 99m Sestamibi (MeSH D017256)
